Organism: Clostridium botulinum (strain ATCC 19397 / Type A)

Sub-pathway: phosphatidylethanolamine from CDP-diacylglycerol
Step 2 of 2: Phosphatidylserine decarboxylase proenzyme, gene psd (CLB_0034), UniProt A7FQ59, EC 4.1.1.65
  a 1,2-diacyl-sn-glycero-3-phospho-L-serine + H(+) = a 1,2-diacyl-sn-glycero-3-phosphoethanolamine + CO2 [RHEA:20828]
  Cofactors: pyruvate
  Location: Cell membrane; Peripheral membrane protein
  Function: Catalyzes the formation of phosphatidylethanolamine (PtdEtn) from phosphatidylserine (PtdSer).
  Evidence for the pathway: by sequence model

Pathway: phosphatidylethanolamine biosynthesis (phospholipid metabolism) in Clostridium botulinum (strain ATCC 19397 / Type A).
